MNXR143883: flavonol 3-O-glucosyltransferase

Reaction: UDP (MNXM1102128) + myricetin 3-O-beta-D-glucoside (MNXM1370599) + H(+) (MNXM1) = UDP-alpha-D-glucose (MNXM1364019) + myricetin (MNXM1936)
Mass and charge balanced.
EC numbers: 2.4.1.91 (flavonol 3-O-glucosyltransferase)

The same reaction in each source database:
- MetaCyc RXN-13822: UDP-alpha-D-glucose + myricetin => myricetin 3-O-beta-D-glucoside + UDP
- Rhea 61212: myricetin + UDP-alpha-D-glucose = myricetin 3-O-beta-D-glucoside + UDP + H(+)
- ModelSEED rxn43464: UDP-glucose + Myricetin = UDP + myricetin 3-O-beta-D-glucoside
